Pathway figure: How HBsAg interferes with the nuclear factor kappa B (NFKB) signaling pathway
Paper: Hepatitis B Surface Antigen Suppresses the Activation of Nuclear Factor Kappa B Pathway via Interaction With the TAK1-TAB2 Complex. Feiyan Deng, et al. Front Immunol. 2021;12:618196. PMC7947203, F8

Caption: Schematic illustration of how HBsAg interferes with the nuclear factor kappa B (NF-κB) signaling pathway. HBsAg specifically binds to TAK1 and TAB2, suppresses the polyubiquitination of TAK1-TAB2 complex, blocks TAK1 and IKBα phosphorylation, inhibits the NF- κB subunits p50 and p65 translocation from cytoplasm to nucleus, and downregulates the expression of IFNs and inflammatory cytokines. On the other hand, HBsAg interferes the molecular interaction between TAK1 and TAB2 with promoting autophagic degradation, further inhibiting the activation of NF-κB signaling pathways.
